Organism: Synechococcus sp. (strain RCC307)

Sub-pathway: UDP from UMP (UMPK route)
Step 1 of 1: Uridylate kinase, gene pyrH (SynRCC307_0859), UniProt A5GSA3, EC 2.7.4.22
  UMP + ATP = UDP + ADP [RHEA:24400]
  Regulation: Allosterically activated by GTP. Inhibited by UTP.
  Location: Cytoplasm
  Function: Catalyzes the reversible phosphorylation of UMP to UDP.
  Evidence for the pathway: by sequence model

Sub-pathway: CTP from UDP
Step 2 of 2: CTP synthase, gene pyrG (SynRCC307_2442), UniProt A5GWT6, EC 6.3.4.2
  UTP + L-glutamine + ATP + H2O = CTP + L-glutamate + ADP + phosphate + 2 H(+) [RHEA:26426]
  L-glutamine + H2O = L-glutamate + NH4(+) [RHEA:15889]
  UTP + NH4(+) + ATP = CTP + ADP + phosphate + 2 H(+) [RHEA:16597]
  Regulation: Allosterically activated by GTP, when glutamine is the substrate; GTP has no effect on the reaction when ammonia is the substrate. The allosteric effector GTP functions by stabilizing the protein conformation that binds the tetrahedral intermediate(s) formed during glutamine hydrolysis. Inhibited by the product CTP, via allosteric rather than competitive inhibition.
  Function: Catalyzes the ATP-dependent amination of UTP to CTP with either L-glutamine or ammonia as the source of nitrogen. Regulates intracellular CTP levels through interactions with the four ribonucleotide triphosphates.
  Evidence for the pathway: by sequence model

Pathway: CTP biosynthesis via de novo pathway (pyrimidine metabolism) in Synechococcus sp. (strain RCC307).
